Regulon: NrtR regulon
Species: Shewanella oneidensis MR-1
Database: RegPrecise 3
Biological process: NAD biosynthesis
Effector: Adenosine diphosphate ribose
Regulator family: NrtR
Regulator locus tag: SO_1979
Regulog: NrtR - Shewanellaceae
Regulator type: Transcription factor
Regulation mode: repressor
Size: 2 genes in 1 operons
Method: comparative genomics reconstruction; positions are relative to the first gene's start codon

Regulated operons:
Operon prs-nadV
  Sites: ATAGTGTCTAAAAGACACTAT at -170 (score 6.9); ATAATGTCTTTAAGACACTAT at -84 (score 6.6)
  prs (SO_1980): Ribose-phosphate pyrophosphokinase (EC 2.7.6.1)
  nadV (SO_1981): Nicotinamide phosphoribosyltransferase (EC 2.4.2.12)
